Curated chemical-gene interactions, Comparative Toxicogenomics Database
Organism: Bos taurus

The compound results in decreased expression of protein:
- GJA1 (PMID 34343560)

The compound results in decreased expression of mRNA:
- OXTR (PMID 34343560)

Effects on cell and tissue processes:
- the compound results in increased negative regulation of inositol trisphosphate biosynthetic process, in Cervix Uteri, Myometrium (PMID 34343560)
- [the compound results in increased negative regulation of inositol trisphosphate biosynthetic process] which results in decreased abundance of Inositol 1,4,5-Trisphosphate, in Cervix Uteri, Myometrium (PMID 34343560)
- the compound results in increased negative regulation of uterine smooth muscle contraction, in Cervix Uteri, Myometrium (PMID 34343560)
- the compound results in increased positive regulation of prostaglandin secretion, in Cervix Uteri, Myocytes, Smooth Muscle (PMID 34343560)
- [the compound results in increased positive regulation of prostaglandin secretion] which results in increased secretion of Dinoprostone, in Cervix Uteri, Myocytes, Smooth Muscle (PMID 34343560)
- the compound affects prostaglandin metabolic process, in Cervix Uteri, Myocytes, Smooth Muscle (PMID 34343560)
- [the compound affects prostaglandin metabolic process] which results in decreased secretion of 15-keto-13,14-dihydroprostaglandin F2alpha, in Cervix Uteri, Myocytes, Smooth Muscle (PMID 34343560)

Compound: Malathion (MeSH D008294)
